A biochemical reaction

[Equation]
beta-L-Arabinofuranosyl-(1->2)-beta-L-arabinofuranose + H2O <=> 2 beta-L-Arabinofuranose

[Compounds]
* H2O (C00001, H2O)
* beta-L-Arabinofuranosyl-(1->2)-beta-L-arabinofuranose (C20568, C10H18O9)
* beta-L-Arabinofuranose (C20569, C5H10O5)

[Substrate-product pairs]
* beta-L-Arabinofuranosyl-(1->2)-beta-L-arabinofuranose / beta-L-Arabinofuranose (RC00049)

The reaction described above: beta-L-arabinofuranoside non-reducing end beta-L-arabinofuranosidase
KEGG reaction R10346

[Enzymes]
* non-reducing end beta-L-arabinofuranosidase (EC 3.2.1.185)

[Cross-references]
* RHEA: 36054
